4-methyl-4-sulfanylpentan-2-one-[Cys] conjugate (cpd31786) in ModelSEED biochemistry

formula C9H17NO3S, charge 0, mass 219.298; SMILES CC(=O)CC(C)(C)SC[C@H]([NH3+])C(=O)[O-]; InChIKey FFVZTBGUYKMMCC-ZETCQYMHSA-N

Synonyms: S-(4-oxo-2-methylpentan-2-yl)-L-cysteine

MetaCyc CPD-21122

Formed in:
- H2O + 4-methyl-4-sulfanylpentan-2-one-[CysGly] conjugate <=> Glycine + 4-methyl-4-sulfanylpentan-2-one-[Cys] conjugate (rxn47137)
Consumed in:
- 4-methyl-4-sulfanylpentan-2-one-[Cys] conjugate <=> Dehydroalanine + 4-MMP (rxn42258)
- H2O + 4-methyl-4-sulfanylpentan-2-one-[Cys] conjugate <=> NH3 + Pyruvate + 4-MMP (rxn46639)